# Progesterone signalling
Organism: Mus musculus
Source: CellChatDB v2

Ligand -> receptor pairs (+ joins subunits):
Progesterone (made or released through Hsd3b1) -> Catsper1+Catsperb (non-protein signaling)
Progesterone (made or released through Hsd3b1) -> Catsper1+Catsperd (non-protein signaling)
Progesterone (made or released through Hsd3b1) -> Catsper2+Catsperb (non-protein signaling)
Progesterone (made or released through Hsd3b1) -> Catsper2+Catsperd (non-protein signaling)
Progesterone (made or released through Hsd3b1) -> Catsper3+Catsperb (non-protein signaling)
Progesterone (made or released through Hsd3b1) -> Catsper3+Catsperd (non-protein signaling)
Progesterone (made or released through Hsd3b1) -> Catsper4+Catsperb (non-protein signaling)
Progesterone (made or released through Hsd3b1) -> Catsper4+Catsperd+Chrne (non-protein signaling)

Ligand-side genes: Hsd3b1 (3 beta-hydroxysteroid dehydrogenase/Delta 5-->4-isomerase type 1)
Receptor genes: Catsper1 (Cation channel sperm-associated protein 1); Catsper2 (Cation channel sperm-associated protein 2); Catsper3 (Cation channel sperm-associated protein 3); Catsper4 (Cation channel sperm-associated protein 4); Catsperb (Cation channel sperm-associated auxiliary subunit beta); Catsperd (Cation channel sperm-associated auxiliary subunit delta); Chrne (Acetylcholine receptor subunit epsilon)